An enzyme

[Reactions in KEGG]
* Polyporic acid + [Reduced NADPH---hemoprotein reductase] + Oxygen <=> Ascocorynin + [Oxidized NADPH---hemoprotein reductase] + H2O (R13613)

Name of this enzyme: polyporic acid monooxygenase
EC 1.14.14.196
